ILF3: innate immunity interactions
Curated in InnateDB. Organism: Homo sapiens.

BMI1 physically associates with ILF3 (physical association). coimmunoprecipitation, epithelial cell, prostate gland, PMID 24457600
EEB physically associates with ILF3 (physical association). anti bait coimmunoprecipitation, epithelial cell, prostate gland, PMID 24457600
GRK5 physically associates with ILF3 (physical association). pull down, epithelial cell, breast adenocarcinoma cell line, PMID 22952844
RNF2 (RING1B) physically associates with ILF3 (physical association). anti bait coimmunoprecipitation, epithelial cell, prostate gland, PMID 24457600
TNFRSF10B (TRAIL-R2) physically associates with ILF3 (NF90/NF110)) (physical association). coimmunoprecipitation, pancreatic ductal cell, pancreatic adenocarcinoma cell line, PMID 24120475
TNFRSF10B (TRAIL-R2) physically associates with microprocessor complex (DROSHA, DGCR8) and accessory proteins DDX5, ILF2, ILF3, and hnRNPA1 (complex assembly). coimmunoprecipitation, epithelial cell, carcinoma cell, PMID 24120475
TNFRSF10B (TRAIL-R2) physically associates with microprocessor complex (DROSHA, DGCR8) and accessory proteins DDX5, ILF2, ILF3, and hnRNPA1 (complex assembly). confocal microscopy, epithelial cell, carcinoma cell line, PMID 24120475